# ADCY9
Type: protein
Organism: Homo sapiens
Identifier: O60503
Protein name: Adenylate cyclase type 9

Curated causal relations that act on it:
- NF1 (Neurofibromin) up-regulates ADCY9 (indirect).
  Evidence (PMID 24431436; Homo sapiens, neuron): Nf1encodes neurofibromin, a protein with multiple functions including ras inactivation (ras gtpase-activating protein or rasgap) and adenylyl cyclase (ac) activation
- GNAS (Guanine nucleotide-binding protein G(s) subunit alpha isoforms short) up-regulates the activity of ADCY9 by binding.
  Evidence (PMID 29292367; Homo sapiens, HEK-293 cell): Adenylyl cyclase 9 (AC9) is a membrane-bound enzyme that converts ATP into cAMP. The enzyme is weakly activated by forskolin, fully activated by the G protein Gαs subunit and is autoinhibited by the AC9 C-terminus.